Text mining of the figure suggests these Homo sapiens genes: APC, WNT1, WNT5A, WNT6, WNT7A, WNT8A, WNT8B, WNT10B, WNT2B, WNT16, WNT2, WNT3, WNT7B, WNT11, WNT9A, WNT9B, WNT4, WNT10A, WNT5B, WNT3A

Caption: In normal colon with wild-type (wt) APC (A), the down-regulation of WNT signaling by wt-APC allows signaling through the retinoic acid pathway, which maintains the PNC phenotype of ALDH+ cells. In colon cancer with APC mutations (B), the upregulation of WNT signaling due to mutant APC causes a downregulation of RA signaling, which leads to an increase in the SC phenotype and a decrease in PNC phenotype of ALDH+ cells. Thus, mutant APC, via constitutively activated WNT signaling, leads to decreased differentiation of ALDH+ SCs along the NEC lineage and an increased number of ALDH+ SCs. Attenuation of retinoic acid signaling provides a mechanism that explains why ALDH+ SCs remain immature in APC-mutant colon tissues during CRC tumorigenesis in FAP patients.
Paper: APC mutations in human colon lead to decreased neuroendocrine maturation of ALDH+ stem cells that alters GLP-2 and SST feedback signaling: Clue to a link between WNT and retinoic acid signalling in colon cancer development. Tao Zhang, et al. PLoS One. 2020;15(10):e0239601. PMC7592776, F6
Pathway figure: APC mutations in human colon lead to decreased neuroendocrine maturation of ALDH+ stem cells that alters GLP-2 and SST feedback signaling: Clue to a link between WNT and retinoic acid signalling in colon cancer development
